nicotine dehydrogenase
KEGG ortholog K20169
Symbol: nox, nicA2
EC: 1.4.2.2

## Reactions catalysed
* Nicotine + 2 Ferricytochrome c <=> N-Methylmyosmine + 2 Ferrocytochrome c + 2 H+ (R11175)
* Nicotine + 2 Ferricytochrome c + H2O <=> Pseudooxynicotine + 2 Ferrocytochrome c + 2 H+ (R11177)

## Pathways
* Nicotinate and nicotinamide metabolism (map00760)
* Metabolic pathways (map01100)
* Microbial metabolism in diverse environments (map01120)

## Modules
* Nicotine degradation, pyrrolidine pathway, nicotine => succinate semialdehyde (M00811)

## Functional classification
* Enzymes > 1. Oxidoreductases > 1.4  Acting on the CH-NH2 group of donors > 1.4.2  With a cytochrome as acceptor > 1.4.2.2  nicotine dehydrogenase

## Cross-references
* COG: COG1231

## References
* Qiu J et al. Functional identification of two novel genes from Pseudomonas sp. strain HZN6 involved in the catabolism of nicotine. Appl Environ Microbiol 78:2154-60 (2012) doi:10.1128/AEM.07025-11
* Qiu J et al. Cloning of a novel nicotine oxidase gene from Pseudomonas sp. strain HZN6 whose product nonenantioselectively degrades nicotine to pseudooxynicotine. Appl Environ Microbiol 79:2164-71 (2013) doi:10.1128/AEM.03824-12
* Tang H et al. Systematic unraveling of the unsolved pathway of nicotine degradation in Pseudomonas. PLoS Genet 9:e1003923 (2013) doi:10.1371/journal.pgen.1003923
